sodium arsenite (part 5 of 66)
Homo sapiens, Comparative Toxicogenomics Database, MeSH C017947

- EGF (PMID 32599262)
- EHMT1 (PMID 22952798)
- EPHX2 (PMID 23699174)
- FOXP3 (PMID 32905139)
- GCLM (PMID 35298964)
- GDF1 (PMID 26537450)
- GPX1 (PMID 32301004)
- GPX4 (PMID 12208374)
- HOXA10 (PMID 14989901)
- HSF2 (PMID 30186748)
- HSP90AA1 (PMID 27068294)
- IGFL1 (PMID 29049844)
- KDM1A (PMID 38477077)
- LMNB1 (PMID 36089002)
- MIR34B (PMID 27054085)
- MKI67 (PMID 38072110)
- MSH2 (PMID 26581878)
- OGG1 (PMID 12359242)
- PDK4 (PMID 27217333)
- PGR (PMID 25728338)
- PPARG (PMID 23221991)
- PTEN (PMID 20056578)
- PTGS2 (PMID 23376440)
- QKI (PMID 29240254)
- RECK (PMID 21167264)
- SLBP (PMID 25266719)
- SLC2A5 (PMID 38977090)
- SPARC (PMID 20837119)
- TERC (PMID 30460075)
- TP53BP1 (PMID 29161537)
- TP63 (PMID 25199682)
- VEGFA (PMID 22199297)
- XPA (PMID 28237621)
- ZEB2 (PMID 37269932)

Sodium arsenite affects the methylation of gene:
- A4GALT, ABAT, ABCA8, ABCC8, ABHD5, ABLIM2, ABTB3, ACAT2, ACHE, ACOX3, ACP6, ACSM3, ACVR2A, ADAM10, ADAM19, ADAM22, ADAMTS8, ADAMTS9, ADAP1, ADCY10, ADCYAP1R1, ADD2, ADGB, ADGRD2, ADGRE2, ADGRE3, AFF3, AGA, AGL, AGPAT4, AHCY, AHR, AJAP1, AK4, AKAP9, AKT3, ALB, ALDH1A2, ALLC, ALOX12B, ALPL, AMD1, ANK1, ANK2, ANK3, ANKRD11, ANKS1B, ANO1, ANO2, ANXA13, AOAH, APOA1, APOE, ARAP3, ARC, ARG2, ARHGAP12, ARHGAP22, ARHGAP24, ARHGAP8, ARHGEF10L, ARHGEF12, ARHGEF3, ARL4A, ARMC2, ARMCX1, ARPP21, ARSD, ASAP2, ASPA, ASRGL1, ASTN2, ATF1, ATG13, ATP1A3, ATP1B4, ATP4A, ATP5F1A, ATP7B, ATP8A1, ATP8A2, ATP8B2, ATR, ATXN7, ATXN8OS, AUTS2, AXIN1, B3GNT2, BAG2, BAG6, BAMBI, BAZ2B, BBS12, BCAS1, BCL11B, BCL2, BEAN1, BEND5, BHLHE22, BMI1, BMP3, BMP6, BMP7, BPI, BRF1, BTG3, BZW1, C14orf132, C1orf21, C3, CACNA1C, CACNA1H, CACNB3, CADM1, CADPS2, CALB2, CALD1, CALN1, CAMK2A, CAND2, CARD14, CARS2, CATSPERB, CBLN1, CCDC85B, CCDC88C, CCN1, CCNT2, CCR6, CD14, CD24, CD248, CD44, CD48, CD8A, CDC14A, CDC25B, CDC7, CDCA3, CDH11, CDH12, CDH13, CDH22, CDH4, CDK5, CEACAM3, CELF2, CENPE, CENPO, CEP162 (PMID 28589171)
- CEP41, CHD9, CHRDL1, CHRM1, CHRNA2, CHRNA7, CHST10, CHST11, CHST12, CHST8, CIITA, CLCA4, CLCNKB, CLDN17, CLN6, CLSTN2, CMKLR1, CMPK2, BLOC1S4, CNTNAP2, COCH, COL18A1, COL1A1, COL6A2, COPRS, COX6B2, CPPED1, CPT1A, CRABP2, CREB1, CRELD1, CREM, CRIP2, CRMP1, CRYBG1, CSF2RB, CTBP2, CTDSPL, CTF1, CTNNA2, CTNNA3, CTNND2, CUL4A, CWC22, CX3CR1, CXCL13, CXCR2, CYLD, CYP11B2, CYP1B1, CYP24A1, CYP2B6, CYP4B1, CYP7B1, CYRIA, CYTIP, DAAM2, DAZL, DCC, DDAH1, DDX3Y, DDX60, DGKB, DIMT1, DIP2C, DKK2, DLEC1, DLG2, DLGAP2, DMRT1, DNAH8, DNAI7, DNAJA1, DNAJB11, DNAJC12, DOCK2, DOT1L, DPAGT1, DPF3, DPP6, DPYS, DPYSL3, DSCAM, DSP, DTX4, DUOX1, DUOX2, DUSP10, E2F5, EBF1, EFHD1, EGFR, EGR1, EHBP1, EIF4E, ELAVL4, ELK3, ELL2, ELMO1, ELN, ENC1, ENPP5, ENTREP2, EOMES, EPB41, EPHA4, EPHA5, EPHB2, EPHB3, EPHX2, ERCC6L, ERLIN2, ESR1, ESRP1, ESRRG, ETFBKMT, ETFRF1, EXOSC7, EYA2, EYA3, F11, FABP7, FAM167B, FAM30A, FAM3C, FAM76A, FANCA, FARP1, FAT3, FBLN5, FBN1, FBXO17, FBXO42, FCHSD1, FEV, FEZ1, FGA, FGF12, FGF3, FHL2, FLI1, FMO4, FMO6P, FOXM1, FOXN3, FRAS1, FRMD4A, FRZB, FSHB, FSHR (PMID 28589171)
- FSTL4, FXYD2, FXYD6, FZD6, G6PD, GABBR2, GABRA5, GABRB1, GABRB3, GAL, GALC, GALNT18, GALNT5, GALNT6, GALNT7, GAPVD1, GATA3, GATA4, GATC, GBP4, GCDH, GCLC, GDAP1L1, GFPT2, GHR, GINS1, GINS2, GLB1L, GNA14, GNG7, GOLGA4, GPC4, GPR3, GPR31, GPR37, GPR63, GPRC5B, GPX5, GRAMD2B, GREM1, GRIA1, GRID1, GRIN2A, GRK4, GRM8, GRN, GRPR, GSPT2, GTF2H5, H3C10, HAS1, HDGFL3, HEPH, HJURP, HLA-DOA, HLCS, HMGA2, HMGN2, HMOX1, NSG2, HOXB3, HOXC11, HOXD8, HPN, HRH1, HS3ST1, HS3ST2, HSD17B2, HSD3B7, HSPA12A, HSPA1B, HTATIP2, HTR1E, HTR4, HTR6, HVCN1, HYDIN, IFI6, IGSF9B, IKZF2, IL36A, IL7R, ILF2, IMPA1, INSM2, INSR, INTS9, IPO4, IQGAP2, IRAK1BP1, IRX5, ISG20L2, ISL1, ITGA5, ITGA9, ITGAE, ITIH2, ITPRID2, JADE3, KALRN, KAT5, KAZN, KCNA10, KCNA2, KCNB2, KCNC2, KCNH2, KCNIP1, KCNIP4, KCNJ3, KCNK10, KCNMA1, KCNN1, KCNQ1, KCNV1, KDELR3, KIAA0513, KIRREL3, KLF3, KLF3-AS1, KLHL1, KLHL21, KLHL28, KLK10, KLK6, KLK8, KTI12, LAMA2, LAMA3, LAMA4, LAMC3, LAMP3, LAPTM4A, LARGE1, LCMT1, LDLRAD4, LFNG, LHX6, LILRA4, LIMCH1, LIN7C, LMBR1, LMCD1, LMO2, LMO7, LMOD1, LORICRIN, LOXL1, LOXL2, LPAR3 (PMID 28589171)
- LPIN1, LPIN3, LRP2, LSAMP, LYPD1, MAB21L1, MAGI2, MAML3, MAP3K1, MAPK10, MAPK8IP3, MAPT, MARCHF3, MAST4, MBD4, MBTPS2, MCF2L, MCM5, MECOM, MED17, MEGF6, MELTF, MFNG, MGA, MGLL, MICB, MIIP, MINPP1, MIR124-1HG, MITF, MOBP, MPPED1, MPPED2, MRTO4, MS4A4A, MS4A6A, MSMB, MSMO1, MSR1, MTHFD2, MTPAP, MTSS1, MTTP, MTUS2, MYCN, MYH14, MYH15, MYH3, MYL2, MYO10, MYO1D, MYOM2, MYT1L, NAGA, NBEA, NCK2, NCOA7, NDRG2, NDUFV1, NEB, NECAP1, NECTIN3, NEIL1, NEIL3, NELL1, NELL2, NES, NEU3, NEURL1, NEUROG3, NFATC2, NFIL3, NIPAL3, NKX2-1, NLRP1, NLRP2, NOL4, NOS1, NPHS1, NPTXR, NPY2R, NR3C1, NRG1, NRL, NRN1, NRP2, NRXN1, NRXN3, NT5DC2, NTF3, NTM, NTN1, NTNG2, NUP155, NVL, OLFM1, OPCML, OPRM1, OSBP2, OTX2, PACRG, PAH, PAIP2B, PAK3, PANX1, PAPOLA, PAQR5, PARM1, PARP11, PARP12, PAX1, PAX3, PAX4, PCBP3, PCCB, PCDH17, PCDH9, PCDHA2, PCDHA9, PCP4, PDE11A, PDE1B, PDE4C, PDE4D, PDE4DIP, PDGFRL, PDHA2, PDLIM3, PDLIM5, PDPN, PDYN, PDZRN3, PGAP1, PHACTR3, PHB1, PHF14, PHF20, PHIP, PHLDA1, PHOSPHO1, PIEZO1, PIGV, PIH1D1, PIK3CD, PIK3CG, PIN4, PINK1, PKHD1, PKIB, PLA2G2A (PMID 28589171)
- PLA2G4C, PLCE1, PLCH1, PLEKHA1, PLEKHO2, PLIN3, PLLP, PLP1, PLS3, PLSCR2, PMFBP1, PMP2, PMS1, PNOC, POLR1F, PPCS, PPFIA2, PPFIA3, PPIL4, PPP1R9A, PPP3CA, PPP4R4, PPP5C, PRAC1, PRAMEF12, PRDM1, PRKCQ, PRKN, PRMT8, PRMT9, OPRPN, PSD, PSD4, PSMD13, PTEN, PTK7, PTMS, PTN, PTPN12, PTPRD, PTPRE, PTPRG, PTPRM, PTPRN2, PTPRR, PTPRU, PTPRZ1, PTS, PYHIN1, PYY, RAB17, RAB31, RAD18, RAD51AP1, RAD52, RAD54B, RAD54L, RALGDS, RAPGEF5, RASA3, RASGEF1A, RASSF1, RASSF4, RBFOX1, RBMS1, RBP3, RBP7, RCAN2, RCHY1, RELN, RET, RFX4, RGS6, RHBDD3, RIBC2, RIMS1, RIMS2, RND3, RNF11, RNF141, RNF144A, RNF220, ROPN1B, RPIA, RPP25, RPS6KA2, RPS6KB2, RSPH14, RTN1, RUNX1, RXRA, RYR2, RYR3, SACS, SALL3, SAMD11, SARDH, SARM1, SATB1, SATB2, SAYSD1, SCAF11, SCAP, SCGN, SCN1B, SCN2A, SCN8A, SCN9A, SCNN1B, SCUBE1, SDK2, SEMA3E, SEMA3F, SEPTIN7, SERAC1, SERHL2, SERPINA12, SERPINA3, SERPING1, SERPINI2, SESN1, SEZ6L, SGCG, SGMS1, SHANK1, SHC2, SHH, SHISA2, SHOX2, SHROOM2, SIM2, SIX1, SIX4, SKAP1, SLC12A5, SLC13A3, SLC16A3, SLC17A6, SLC19A3, SLC22A17, SLC22A6, SLC24A3, SLC24A5, SLC26A10P, SLC2A9, SLC30A1, SLC30A4, SLC35F4, SLC35H1, SLC4A4 (PMID 28589171)
- SLC5A1, SLC5A11, SLC5A4, SLC7A11, SLC8A2, SLC9A7, SLCO1A2, SLCO2B1, SLF1, SLIT1, SLIT3, SLITRK5, SMAD9, SMARCA5, SMC3, SMOC2, SMS, SMURF1, SMYD3, SNCAIP, SNX19, SNX4, SOCS2, SORL1, SOX3, SPEG, SPNS3, SPOCK1, SPOCK3, SPON1, SPP2, SPRY1, SPTBN2, SRPX, SRSF3, SSR3, SSTR5, ST18, ST3GAL6, ST6GAL1, ST6GALNAC2, ST6GALNAC5, ST8SIA2, STEAP1B, STK39, STK4, STMN1, STOX2, STX12, SUB1, SV2C, SYN3, SYNJ2, SYT1, SYT5, SYT8, TACR3, TAS2R16, TBC1D8, TBPL1, TBX5, TBXT, TCF4, TENM2, TENM4, TENT2, TERF2IP, TEX9, TFF1, TFG, TG, TGFA, TGFBR1, THBS2, THBS4, THRB, TIMP3, TMEM176B, TMEM187, TMEM237, TMEM35A, TMEM40, TMEM42, TMEM50A, TMOD1, TMOD2, TMPO, TMTC2, TNFRSF1B, TNFSF8, TNNI3K, TP53INP2, TP73, TRAF2, TRAF3, TRAM2, TRH, TRIB2, TRIM23, TRIM29, TRIM38, TRMT9B, TRPS1, TSPAN13, TSPAN32, TSPAN5, TSPAN7, TSPYL4, TUB, TUBA3C, TUBB2A, TUBB6, TUSC3, TXNDC12, TYRO3, UBE2E2, UNC5C, UQCC3, USH1C, USP12, USP2, USP38, USP5, VAT1L, VCAM1, VCAN, VIM, VPS8, VSNL1, WAPL, WDFY2, WDR33, WDR43, WLS, WWOX, ZBBX, ZBTB16, ZBTB20, ZBTB44, ZDHHC6, ZDHHC9, ZEB1, ZFPM2, ZFY, ZIC1, ZIC4, ZNF215, ZNF268, ZNF343, ZNF345 (PMID 28589171)
- ZNF365, ZNF391, ZNF423, ZNF516, ZNF518B, ZNF688, ZNF696, ZNF721, ZNF800, ZPBP (PMID 28589171)

Sodium arsenite results in decreased expression of protein:
- ABCF2, AEBP2, AFG2A, AIMP1, AIMP2, ANKFY1, ANKZF1, AP3M1, APPBP2, APPL1, APPL2, ARCN1, ARFGEF2, ARHGAP1, ARHGAP12, ARHGEF16, ASCC2, ASCC3, ASNS, BICD2, BRF1, BTF3, BZW1, CAPRIN1, CCDC124, CCDC93, CCT2, CCT3, CCT4, CCT5, CCT6A, CCT7, CDC123, CDC34, CDK1, CHMP1A, CIP2A, CKAP5, CLUH, COG2, COG3, COMMD2, COMMD3, COPA, COPB1, COPB2, COPE, COPG1, COPG2, COPZ1, CPNE2, CPNE3, CSDE1, CYFIP2, DEGS1, DENND4C, DHFR, DICER1, DLGAP5, DOCK5, DRG1, ECD, EEF1B2, EEF1D, EEF1G, EHD1, EHD4, EIF1, EIF2AK2, EIF2B1, EIF2B3, EIF2B4, EIF2D, EIF2S1, EIF2S3, EIF3B, EIF3D, EIF3E, EIF3F, EIF3H, EIF3I, EIF3K, EIF3L, EIF3M, EIF5B, ELF1, EML3, EPRS1, ESPL1, EXOC1, EXOC3, EXOC4, EXOC6, EXOC6B, EXOC7, EYA3, FAM114A2, FAM120B, FAM91A1, FARSA, FAU, FCHO2, FKBP3, FLII, FOCAD, G3BP1, GABARAPL2, GEMIN4, GEMIN6, GEMIN7, GIGYF2, GOLPH3, GRB2, GSK3A, GTPBP1, HAUS6, HECTD1, HELZ, HGS, HIF1AN, HMGCS1, HOOK2, HSPA14, IBTK, IGHMBP2, IMPDH2, IPO11, IPO7, IQSEC1, ISG15, JMY, KIF11, KIF15, KIFBP, KLHDC4, KRIT1, LARP1, LARP1B, LARP4, LARP4B, LSM12, LTV1, LUC7L2, MARS1, MB21D2, METAP1, METAP2, MEX3D, MIOS, MYO9B (PMID 30528433)
- NAA25, NAA30, NAA35, NAA40, NAA50, NACA, NAP1L1, NECAP2, NEDD4, NOB1, NT5C2, NTMT1, PABPC4, PACSIN2, PAPOLG, PARP9, PARVA, PBK, PDCL, PDXDC1, PELO, PHPT1, PIK3C3, PIP4K2B, PIP4K2C, PIR, PITPNA, PITPNM1, PLCB3, PRIM1, PRKAA1, PRKAR1B, PRKRA, PSMB1, PSMD9, PTPN23, RAB3GAP1, RAB3GAP2, RABGAP1, RALBP1, RFK, RHEB, RNF213, RPAP3, RPL10, RPL11, RPL12, RPL13, RPL13A, RPL14, RPL18A, RPL22, RPL22L1, RPL24, RPL26L1, RPL27, RPL29, RPL3, RPL30, RPL31, RPL32, RPL34, RPL35, RPL36, RPL36AL, RPL4, RPL5, RPL6, RPL7, RPL8, RPL9, RPLP0, RPLP2, RPS11, RPS12, RPS2, RPS21, RPS24, RPS26, RPS27, RPS27L, RPS29, RPS7, RPSA, RRM2, S100A13, SCYL1, SDC4, SEC13, SEC23B, SEC24A, SEC24D, SERBP1, SH3BGRL3, SHOC2, SHPK, SMG1, SMG8, SMG9, SNX17, SNX18, SPATS2, SPG21, SPTB, SRP68, SRP72, SRPK1, SRPK2, STAMBP, STMN1, STRAP, SYAP1, TANC2, TAOK1, TAOK3, TBC1D10B, TBX2, TCP1, TNPO2, TNPO3, TPM4, TPT1, TRIM3, TRIP13, TSC2, TSR1, TSR3, TUBB2A, TUBB3, TUBB6, TXNDC9, TXNL1, UBE2H, UFM1, UPF1, USO1, VCPIP1, VPS26A, VPS26B, VPS29, VPS33A, VPS35, WASHC2A, WASHC4, WDR77, XPO4, ZC3H7A, ZC3H7B, ZNF598, ZNF622 (PMID 30528433)
- ZPR1 (PMID 30528433)
- ACP1, ACSL3, ACTB, AHCTF1, AHCY, AKT2, ALYREF, ANAPC7, ANP32A, AP3M2, NAXE, ARID1A, ARIH1, ARPC3, ARRB1, ASAP2, ATP6V1C1, ATXN10, B3GLCT, BAZ1B, BCAP31, BCL2L13, BIN1, BRAT1, CHLSN, CAB39, CAMKV, CARHSP1, CDKN2AIP, CHN1, CHTF18, CHTOP, CIAO1, CLPTM1, CLTA, CNBP, CNOT3, CNPY4, CNTFR, COIL, CORO7, COX4I1, CPS1, CRABP1, CREBBP, CRK, CSNK2B, CTCF, CUL4A, CWF19L1, DACH1, DBI, DCK, DCTD, DCUN1D1, DDR1, DDX17, DDX20, GSDME, DHCR7, DHX9, DOHH, DPH5, DTYMK, EDC4, EEF1E1-BLOC1S5, EHMT1, EHMT2, EIF2B5, EMC1, EML1, EML4, ENY2, EPHB2, EXOSC4, FABP3, FABP7, FAHD1, FAHD2A, FANCD2, FGFBP3, FLYWCH2, GAR1, GATD3B, GEMIN2, GEMIN5, GID8, GINS3, GLMN, GNL3, GOLGA2, GOLGB1, GPN1, GPS1, GRN, HCFC1, HDAC3, HDAC8, HDGFL2, HELLS, HMGA2, HNRNPA0, HNRNPA2B1, HNRNPA3, HNRNPC, HNRNPH3, HTRA2, HTT, IGF2BP1, IK, ILKAP, INTS1, IRF2BP1, KAT7, KHDRBS1, KIF22, KLC2, KRI1, LAMTOR2, LIG3, LRRFIP1, LSM6, LTN1, LYPLA2, MAP7D1, MAPK9, MCTS1, MDK, METTL3, MPDU1, MRPL28, MRPL4, MRTO4, MSH2, MUSTN1, MYBBP1A, NCAPD3, NCAPG2, NUCLEOLIN, NFYC, NHEJ1, NIPBL, NIPSNAP2, NMD3, NOC2L, NOP58, NOSIP, NRF1, NUCB1, NUCB2 (PMID 38228842)
- NUDCD2, NUDCD3, NUDT16L1, NUDT2, NUDT3, NUDT5, NUP160, NUP85, OGDH, ORC3, PAK2, PAXX, PBX1, PC, PCIF1, PCLAF, PCNP, PDCD5, PEDS1-UBE2V1, PEG10, PHF5A, PHLDB1, PITRM1, PLBD2, PLCD1, PNN, POLR1C, POLR2D, POLR3C, POP1, PPP1CC, PPP1R10, PPP2R1B, PPP6R1, PRKACA, PRKAR2B, PRRC2C, PRXL2A, PSME4, PTK2, PTPN11, QRSL1, RAB1A, RABL6, RAC1, RANBP3, RBBP5, RBM12B, RBM22, RBM25, RBM4, RBMX, RCOR1, RECQL, RNF181, RNF20, RNPS1, RPL10A, RPL15, RPL23A, RPL27A, RPL28, RPL35A, RPS15A, RPS18, RPS20, RPS27A, RPS28, RPS6KA1, RRM2B, RTCA, RTF2, SAAL1, SAFB, SALL1, SARS2, SCARB2, SCLY, SCML2, SCPEP1, SDR39U1, SERF2, SRSF3, SLC25A11, SLC25A12, SNRPB, SNRPC, SNRPD2, SNRPF, SNW1, SNX4, SNX5, SNX6, SOX2, SPC25, SRBD1, SRP19, SRSF9, SSU72, STAU1, SUB1, SUMO2, SUN2, SURF4, TALDO1, TATDN1, TBCA, TBPL1, TELO2, TJP1, TMEM126A, TMEM33, TMSB4X, TRA2B, TRIM71, TTI1, TXN, UBE2M, UBE2V2, UBE3A, UBE4A, UNC45A, UPF3B, USP22, VAC14, VAV2, VPS25, VPS37B, WAPL, NSD2, YTHDC1, YTHDF2, ZC3H18, ZC3H4, ZCCHC8, ZEB2, ZMYND8, ZNF219, ZNF326, ZNF428, ZNF787 (PMID 38228842)
- ALDH5A1, AP2M1, ARPP19, ATG3, ATRX, BCL7C, BUD23, CEP44, CHCHD1, CKM, DHTKD1, DPM3, DSTN, EMC7, ENDOG, ENGASE, FAM120A, FBLN1, GNG5, IGSF3, ILF3, IMMT, JMJD6, KIF4A, LMNB1, MAZ, MBD1, MEAF6, MEPCE, METTL14, MLLT1, MORF4L1, MRPL45, MTA1, MVK, NME3, OSBP, P3H1, PCBD1, PHOX2A, PLAA, RPH3A, RPUSD2, SATB1, SRR, STX1A, THOC1, TMUB1, TOP2A, TPPP3, UBR5, UHRF1, USP47, UXT, YRDC, ZC3HAV1L (PMID 39571964)
- ADCY2, ALCAM, ATP1A4, CCDC18, CEP135, COL1A1, DRC4, EAPP, EVI5L, EZR, GAK, GLO1, GOLGA6L6, GTF3C5, HSP90AB1, HSPA4, INTS13, MDGA2, MFAP4, MIPEP, PDE4A, PDIA6, PHGDH, PPFIA4, PRDM2, PRDX6, PTGES3, RABGAP1L, SASH1, SCFD1, SLC39A8, SOD1, SSX2, TBC1D13, TBC1D5, TGM4, TUBA1A, TUBB, UFD1, VCP, VIM, VLDLR, VPS8, WDSUB1 (PMID 21925251)
- ANP32E, CCT8, EEF2, ENO1, FAS, FUBP1, HLA-B, HLA-C, HNRNPK, HNRNPU, LRPPRC, NME1-NME2, RANBP1, RPS25, SRM, TARS1, UBE2L3, ZNF607 (PMID 20050688)
- CAT, CBS, FBP1, G6PC1, GPX1, PCK1, PCK2, SELENBP1 (PMID 24866292)
- KRT10, POF1B, RNH1, S100A8, SPRR1A, SPRR1B, SPRR3, ZNF185 (PMID 28713220)
- FABP5, HSPB1, PDIA2, S100A9 (PMID 19294697)
- GSTP1, TDG, TET1, TET2 (PMID 33388378)
- APEX1, FOS, JUN (PMID 12076508)
- APRT, PPP1CA, UQCRC1 (PMID 15725613)
- ATF4, EIF2AK3, ERN1 (PMID 34032870)
- ATR, FHIT, WWOX (PMID 23618899)
- CALR, HSPA5, P4HB (PMID 15899475)
- CCN1, MMP2, MMP9 (PMID 37682722)
- CCNA1, CCNB1, PCNA (PMID 21642427)
- CD4, CD8A, IL2RA (PMID 16275621)
- CTNNB1, NANOG, NES (PMID 23219847)
- DNMT1, DNMT3A, NFKBIB (PMID 24570342)
- HMOX1, NFE2L2, NQO1 (PMID 27459794)
- MTOR, PDCD4, SPRY1 (PMID 27107786)
- NRAS, PTEN, RRAS (PMID 24431212)
- ATF3, FTO (PMID 39265400)
- BAX, CDKN1B (PMID 32890875)
- BCL2, CDK4 (PMID 26878773)
- BCL2L1, CASP9 (PMID 26404762)
- BIRC3, TRAF1 (PMID 12676792)
- BRCA1, ESR1 (PMID 30664189)
- CD36, CLDN3 (PMID 25879800)
- ELAVL1, MCL1 (PMID 25923732)
- ERCC1, ERCC2 (PMID 29705342)
- FH, SDHA (PMID 38977090)
- FOXP3, IL10 (PMID 32905139)
- IGF2BP2, PPARG (PMID 39771098)
- IL6, NDRG1 (PMID 30137596)
- NFKB1, RELA (PMID 20420878)
- RARA, RARG (PMID 32201329)
- TERT, WT1 (PMID 16966277)
- ABCA1 (PMID 31150806)
- ATP2A2 (PMID 33241020)
- BASP1 (PMID 29277653)
- BIRC5 (PMID 16497974)
- CASP3 (PMID 33256086)
- CASP8 (PMID 34861471)
- CCND1 (PMID 16283521)
- CCNE1 (PMID 29039521)
- CDC25A (PMID 17545210)
- CDC25C (PMID 16614167)
- CDH1 (PMID 21292642)
- CDH2 (PMID 24816914)
- CDKN1A (PMID 20036271)
- CFTR (PMID 16121039)
- CHUK (PMID 29528074)
- CLDN1 (PMID 28336213)
- CPT1A (PMID 30334557)
- CYP1A1 (PMID 24161444)
- CYP2D6 (PMID 11368792)
- DAB2IP (PMID 30167605)
- DAPK1 (PMID 19577553)
- DDIT3 (PMID 33261869)
- ENSA (PMID 38072110)
- GATA3 (PMID 37269932)
- GDF1 (PMID 26537450)
- GPX4 (PMID 32593899)
- GSK3B (PMID 29107899)
- HNF4A (PMID 32844245)
- HSPA9 (PMID 22706169)
- ICAM1 (PMID 9176145)
- IRS1 (PMID 34118311)
- IVL (PMID 20006635)
- KDM1A (PMID 38477077)
- KEAP1 (PMID 26409248)
- KLF4 (PMID 23562784)
- LGALS1 (PMID 21596116)
- MBD4 (PMID 22952798)
- MLH1 (PMID 23804311)
- MSH6 (PMID 28690196)
- MTHFR (PMID 19766132)
- NDUFB8 (PMID 27908234)
- NOS2 (PMID 27774770)
- OGA (PMID 38734222)
- OGG1 (PMID 26432159)
- PDK4 (PMID 27217333)
- PGR (PMID 25728338)
- PHLPP2 (PMID 36444808)
- PIK3CA (PMID 37853848)
- PLIN1 (PMID 23650128)
- PSMB5 (PMID 32301004)
- PTGS2 (PMID 21910007)
- PTTG1 (PMID 16338954)
- QKI (PMID 29240254)
- RECK (PMID 21167264)
- RHOB (PMID 31140275)
- RXRA (PMID 15833926)
- SERPINB1 (PMID 29207610)
- SIRT1 (PMID 25982963)
- SLBP (PMID 25266719)
- SLC38A3 (PMID 25804888)
- SOCS1 (PMID 38689138)
- SOCS3 (PMID 36368553)
- SOD2 (PMID 34758851)
- SP1 (PMID 33360347)
- SPARC (PMID 20837119)
- SQSTM1 (PMID 35750204)
- TF (PMID 29301061)
- TP53 (PMID 17567589)
- UNC13A (PMID 39536963)
- VDR (PMID 37968493)
- XIAP (PMID 22627131)
- XPA (PMID 28237621)
- XPC (PMID 19382146)

Sodium arsenite affects the expression of mRNA:
- ABCB1, ABCF2, ACBD7, ACLY, ACSBG1, ACSL3, ACTA2, ACYP1, ADCY10P1, ADGRV1, ADM2, AFTPH-DT, AKR1B1, ALAD, ALDH6A1, ALG5, ALPK1, ALYREF, AMY2B, ANK1, AP1B1, APH1B, AQP3, ARHGAP26, ARHGEF2, ARHGEF39, ARHGEF6, ARL15, ARSB, ASF1B, ASMTL-AS1, ATOSA, ATOX1, ATP2B1, ATP5MC1, ATPAF2, B4GALT5, BAMBI, BCL2L12, BCOR, BEND6, BMPR1B, BRAT1, C19orf47, C1GALT1, C1S, C21orf58, CA3, CAD, CALD1, CALM3, CAMK2B, CASP14, CATSPER2P1, CCDC30, CCDC69, CCDC74A, CCDC86, CCHCR1, CCL7, CCND3, CD6, CEBPB, CENATAC-DT, CENPB, CEP70, CERS6, CFAP20, CFL1, CHAC2, CHIC1, CHRM3, CLDN8, CMKLR2, CMPK2, CMYA5, CNNM1, COLGALT1, CPNE2, CPS1, CRIP2, CRNN, CXCR2, CYB5A, CYP26A1, CYP27C1, DAG1, DBI, DCLRE1B, DCST1-AS1, DDN, DERL2, DGKE, DHTKD1, DISP2, DMAC1, DNA2, DNAH10OS, DNAJB11, DNAJC5, DOLK, DUS2, DUSP1, DUSP9, EEF1AKMT4, EEIG2, EI24, EIF3B, EML3, ENTPD1-AS1, EPHB2, EPS8L1, EPSTI1, ERO1B, ESPL1, ESRP1, EXOSC2, F12, FABP5, FAM111B, FAM20C, FASN, FBXL20, FBXO36, FGF7P6, FHL2, FMNL3, FOXF2, FSCN1, FZD1, GAB2, GABRP, GABRQ, GADD45A, GEMIN8P4, GIHCG, GJB2, GKAP1, GLA, GLRX, GNB1L, GNRHR2, GPER1, GPR15LG, GPRIN1, GRWD1, GSTM2, GSTO1, GULP1, GUSB (PMID 34032870)
- H2AZ2, H2BC14, HCLS1, HELLS, HES1, HID1, HIPK2, HPDL, HSPA14, HSPA8, HTR7, HYAL3, IDH1, IER3, IFI44L, IGFBP2, IL1R1, IL27RA, INTU, ITGAE, JPT1, KANK4, KANSL1L, KCTD12, KDM3A, KDM4D, KLHDC7A, KLHL18, KLHL24, KPLCE, KREMEN1, KRT17, KRT3, LAD1, LAMA3, LDHA, LETM1, LIG1, LIMK1, LINC00174, LINC00649, LINC01239, LINC02031, LINC02193, LINC02730, LINP1, LMAN1, LMNA, LPIN2, LRG1, LRP8, LRRC20, LRRC4, LRRTM2, LSS, LYSMD4, MANF, MAP3K5, MARF1, MCUB, MDFI, MEP1A, MEX3C, MICB, MIR1268B, MIR29B1, MIR29B2, MIR362, MIR3651, MIR378C, MIR621, MIR934, MIR9-3HG, MKI67, MMP1, MPP1, MRPL14, MRPL36P1, MTHFD1, MYL7, MYLK2, MZT2B, NABP1, NAV3, NCLN, NDUFA8, NEAT1, NFKBIA, NPFFR1, NPIPB15, NR2F1, NRARP, NRGN, NRM, NUDC, OCLN, ODF2-AS1, OFD1, OPTN, ORC1, P2RY1, P4HA1, PABPC4L, PARP1, PARP11, PDE5A, PECAM1, PEG10, PHB1, PHLDA2, PHYKPL, PIGA, PITX1, PJA2, PKD1P3, PKM, PLA2G4A, PLA2G4E, PLA2G4F, PLAG1, PLCB2, PLCXD1, PLEKHA6, PLEKHG1, PLXNA4, PMPCA, PNP, PPARGC1B, PPP1R10, PRDM8, PRMT7, PRPF19, PRPS1, PSAT1, PSD4, PTPRH, PTPRS, PTTG1, PVT1, PYCR3, RAB38, RASIP1, RELT, RIMKLB, RN7SL399P, RNF227, ROMO1, RPL26L1, RPL4P6, RPP25 (PMID 34032870)
- RPS6KA1, RPS6KA4, RTN4RL1, RUVBL1, S100A7A, SCARA3, SCFD2, SCHIP1, SDAD1P1, SDHA, SEC11C, SEL1L, SELENON, SIVA1, SPINK6, TMPRSS2, TXNIP, ZDHHC12, ZSCAN31 (PMID 34032870)
- ABCA10, ABHD2, ABI1, ABI2, ADGRE2, AFAP1L2, AFF1, AKR1C1, ALOX15, ANP32A, APOBEC3C, ARHGAP27, ATG10, ATP13A2, ATP5MJ, ATPAF1, BCL2L1, BLCAP, BRD3, C1orf52, MISO1, C4orf46, C9orf40, CA9, CACNA1D, CACNA2D1, CALB2, CAMTA1, CCDC68, CD99L2, CDADC1, CDKL3, CEP63, CFAP77, CIAO3, CLCN6, CLK4, CLPS, CMC1, CNOT11, CNOT9, COL12A1, COX11, CSNK1A1L, CTBS, CTSV, CYB5R3, CYP4F11, DAPP1, DCP2, DERA, DIS3L2, DNAAF4, DNAI7, DNPEP, DPH6, DUSP11, DYNLT1, EBF1, EFCAB14, EFHD1, EIF2B1, ELMOD3, EN2, EP400, ESR2, EXOSC6, FAF2, FAM114A1, FBN2, FBXL17, FBXL5, FCF1, FKBP4, FOXRED2, FUS, FUT7, GALNT9, GAR1, GDAP1, GFOD2, GLOD4, GLRX5, GNB2, GOLGA7, GORASP1, GPATCH11, GPR137C, GRHL2, GRIN3A, GSTK1, GTF2A2, H3C12, HAS3, HAUS5, HDLBP, HMBOX1, HORMAD1, HOXC13, HPS4, IER5L, IFI44, IL17RE, INO80C, INSIG2, IPPK, KAT6B, KCTD10, KCTD18, KIAA0586, KIAA0753, KMT2B, KRTAP13-2, L1TD1, L2HGDH, LCA5, LCN12, LGALS8-AS1, LGALSL, LIPT2, LRCH3, LRIF1, MACROH2A1, MAMSTR, MAN1A1, MANSC1, MAP2K1, MAP4K2, MARK3, MBL2, MDM2, METTL18, METTL3, MICU1, MINDY3, MKNK2, MMS19, MPDZ, MPLKIP, MRFAP1, MRPL18, MRPL33, MS4A1, MTOR, MYL11, MYLK3, MYO5B, MYSM1, NAP1L5, NAT16 (PMID 29319823)
- NDUFAF1, NEFL, NFATC4, NFYC, NIP7, NLRC5, NRF1, NUDT6, OAT, OR10J3, OR52B2, PCDH7, PDE6D, PDE7B, PDHB, PDXDC1, PDXK, PFKFB3, PFN3, PGK1, PHF1, PLA1A, PLAAT3, PNPLA4, POFUT3, POGLUT1, POP1, PPP1R2, PPP1R21, PPT1, PRDM2, PRNP, PRPF39, PRPF4, PSMB5, PSMD10, PSMD12, RAB10, RAB27A, RAD17, RALA, RAPH1, RBFOX3, RBPJ, RCBTB2, RCHY1, RELL1, RHBDF1, RHOU, RNF7, RNPS1, RPL34-DT, RPRD1A, RPRD1B, RPS28, RRM2B, RUSC1-AS1, S100A12, SAA1, SAMD9, SCAF8, SEC31A, SEC62, SF3B5, SIPA1L1, SLC22A17, SLC25A35, SLC25A37, SLC43A3, SLC68A1, SMARCA2, SMIM15, SMIM7, SNAPC3, SNIP1, SNX5, SOX2, SP4, SPATA33, SPCS2, SPIDR, SPRYD7, SRGAP1, SSH2, STK16, STK32B, STXBP3, SUPT3H, SYNRG, TATDN2, TBC1D7, TBC1D8B, TCF7L2, TENT2, TERF1, THAP1, TIAL1, TINAG, TM7SF3, TMEM107, TMEM169, TMEM242, TMEM71, TNFSF4, TNMD, TP73, TRAPPC9, TRMT112, TRMU, TSPYL4, TTC39C, TTF2, TTI2, TUBA1C, TUBB2A, TYROBP, UBE2A, UBE3B, UGDH, UNC13D, UPF1, USP39, USP54, VEZT, VWA3A, WBP4, WDR41, WDR82, WDR90, WSB1, WWOX, XPA, YY1, ZNF217, ZNF34, ZNF354C, ZNF420, ZNF506, ZNF562 (PMID 29319823)
- ADA, AP3M1, ARL8A, ARL8B, ASAH1, CD63, CHID1, CLCN7, CTSA, CTSS, FNBP1, GM2A, GNS, HEXA, IDS, IFI30, IGF2R, IL4I1, LAMP1, LAPTM5, LITAF, MAN2B1, NEU1, NPC2, NUP62, PIK3R2, PLEKHF1, SGSH, SLC15A4, SLC17A5, SRGN, TPP1, TRIP10, USP6, VPS11, VPS18 (PMID 20816728)
- BIRC5, CCNA2, CDK1, ESCO2, EXO1, SACK1D, FBXO43, GINS2, GLYATL1, GTSE1, KIF14, KIF15, KIFC1, MAEL, NANOG, NOX1, PLK4, POLQ, PRR5L, RAD54L, RDM1, RRM2, SEC13, SGO1, SPAG5, SPC24, TET1, TK1, TOP2A, TRIP13, TRPM3, UHRF1 (PMID 29301061)
- AOC1, CAV1, CD74, CLIC4, CLK1, DKK3, FERMT2, GAA, IFNGR1, MET, MLXIP, MNT, MSMO1, NMU, RALGDS, RAPGEFL1, SH3BP2, SLC4A3, TRAF4, TUBG2, WFDC2 (PMID 39719251)
- ABCG2, BMI1, KRT18, KRT5, NOTCH1, POU5F1, SHH, TP63 (PMID 20056578)
- BRCA1, CDKN2B, DDB2, EGFR (PMID 37894918)
- GSTM3, IL19, MAFG, UGT1A1 (PMID 39900124)
- ENO3, HK3, PGK2 (PMID 23648393)
- FTO, METTL14, WTAP (PMID 29680375)
- HDAC7, MBD4, MECP2 (PMID 22952798)
- CAT, DNMT3A (PMID 38146662)
- BMP2 (PMID 19615344)
- BNIP3L (PMID 38228842)
- CDH1 (PMID 27224422)
- CDKN1B (PMID 24535192)
- FOLR1 (PMID 30664189)
- GZMK (PMID 25266719)
- HNRNPD (PMID 28595984)
- IKBKB (PMID 29528074)
- IL2 (PMID 21776218)
- SNORD138 (PMID 28972549)
- STRN3 (PMID 20886546)
- TP53 (PMID 23804311)

Sodium arsenite results in increased expression of protein:
- ABRACL, ACAT2, ACOT13, ACOT7, ACTBL2, ADPRS, AHSA1, AKR7A2, ALDH5A1, APPL2, ARIH2, ASNS, ATAT1, ATP1A3, ATP2B4, ATP6V0A1, ATP6V0D1, ATP6V1E1, C1QBP, CAND1, CARS1, CBS, CCT3, CDC42, CDK5RAP3, CFAP36, CHMP5, CNN2, COL6A1, CSE1L, DCAF7, DCBLD2, DCX, DDAH2, DHTKD1, DNAJA1, DPY30, EEF1A1, EIF2S1, EIF4B, ELMO1, ENOPH1, EPHX2, FANCI, FIS1, FUBP1, GNAS, GRK2, GSPT1, GSS, GSTP1, HAT1, HEXB, HIBCH, HNRNPH2, HSPA13, HSPA1B, JAM2, LRP1, LRP2, LRRC57, MCFD2, MINPP1, MOCS3, MRI1, MSI1, MTCH2, MTR, MTTP, MTX2, NAA15, NCSTN, NEDD4L, NELFB, NT5C, NUCKS1, OSGEP, PEA15, PEF1, PEX14, PEX19, PFDN2, PGLS, PGM1, PGRMC1, PITPNA, PLS3, PLXNA1, PLXNB1, PMPCA, POLR2J, PQBP1, PSMA1, PSMD10, PTGR2, RAB3D, RAD23A, RAP1GDS1, RELA, RFK, RHOA, RPAP1, RPL27, RPLP1, RPP30, RPS14, SACM1L, SCYL2, SEC22B, SEC23A, SFPQ, SFXN1, SGTA, SIGMAR1, SLC3A2, SMNDC1, SNRPE, SORCS2, SRRM1, ST13, STAT5B, STX7, SUCLG1, SUGT1, TF, TLN2, TMEM97, TRAF2, TRIM2, TXNDC12, UBE2K, UBXN1, UCHL1, USP10, VDAC1, VDAC2, XPOT, YWHAG, YWHAZ, ZC3H15, ZC3HC1 (PMID 38228842)
- ACTB, AHCTF1, ANK2, AP3B1, ARL10, ATPAF2, C12orf43, MICOS13, C5orf24, CASTOR2, CBX1, COMMD5, CTSL, DNASE2, EHD3, ERVW-1, FLNC, GNG12, GTF2B, GTF2E2, MACROH2A2, HEBP1, HMGN1, HSP90AA4P, HSPA8, IBA57, ITGA2, ITM2B, LBH, LGALS3BP, LHPP, LIMCH1, NAF1, NAPB, PCSK1N, PDLIM1, PDLIM5, PDS5B, PNMA2, PPP2CB, PRPF18, PSMB7, PTBP3, RAI14, RSF1, SAMD1, SEPTIN3, SPAG5, STX6, THOC2, ZC3H14 (PMID 39571964)
- APOA4, ARHGAP1, ATP5F1B, CEP68, CWC22, DARS1, DMGDH, GGA3, GLO1, GRSF1, HSPA5, IKZF1, KAZN, KBTBD6, MAP3K7, MOCS1, NCAPG2, NEXN, NME1, NPM1, NVL, OGFR, PDHB, PDIA3, PHGDH, PPP4R3A, PTCH2, PTPRK, PUS3, RNF214, RPGR, SBNO1, ST18, TBC1D23, TLR6, TTC7A, UFL1, ULK3 (PMID 21925251)
- CTSD, ELANE, H2AC20, H3C14, HMGB2, HSD17B10, PRG2, PSMB10, PTMA, RNASET2, S100A9, TXNDC5 (PMID 20050688)
- CCND2, GADD45A, MT1E, MT1F, MT1G, MT1X, PBRM1, PPP2R5C, SMARCA2, SMARCA4 (PMID 38072110)
- DNAJB9, KDM3A, PCNX3, PIGN, PML, POF1B, POMT2, CNOT12, USP1, ZNF362 (PMID 30528433)
- FLG, KRT13, KRT14, KRT15, KRT17, KRT18, KRT5, KRT72, KRT7, KRT8 (PMID 19524636)
- ALDOA, ANXA1, GAPDH, HSPB1, PGAM1, PRDX1, TPI1 (PMID 15899475)
- CSNK2A1, CSNK2A2, CSNK2B, IVL, KRT1, KRT10, LORICRIN (PMID 18572023)
- PDK1, RPL18, RPS11, RPS21, RPS3A, UBA52 (PMID 37061066)
- GLB1, ICAM1, PLAUR, PTX3, SPP1 (PMID 36089002)
- ATG101, ATP11B, BNIP3, TOMM7 (PMID 39490100)
- ATP2B2, EGF, HSP90AA1, NRG1 (PMID 30137596)
- ATP5F1A, MT-CO2, SDHB, UQCRC2 (PMID 27908234)
- BCL2L1, KRAS, NRAS, RRAS (PMID 24431212)
- KLF4, PBX1, POU5F1, TCF4 (PMID 24675390)
- NCOA4, SLC11A2, SLC40A1, TFRC (PMID 39414034)
- ACE, AGTR1, SELE (PMID 28973481)
- AKR1C3, EIF3F, SLC25A24 (PMID 28713220)
- APEX1, FOS, JUN (PMID 12076508)
- APOC3, FABP1, SREBF1 (PMID 39746780)
- CASP1, IL18, CYBB (PMID 39201564)
- CCNE1, CDK2, MCL1 (PMID 33261869)
- ENO1, EPAS1, HK2 (PMID 27287256)
- ETFA, GSTO1, PSMB4 (PMID 15725613)
- EZH2, MMP3, SOD1 (PMID 38146662)
- F2RL2, PANX2, TRIM16L (PMID 37939567)
- FTH1, FTL, NQO1 (PMID 23699174)
- LMNA, LMNB1, LMNB2 (PMID 28229933)
- MMP1, TGFA, TGFB1 (PMID 30090515)
- MMP2, MMP9, PLAU (PMID 21167264)
- ACSL4, IL1B (PMID 32593899)
- ACTA2, WT1 (PMID 29277653)
- AHCY, PRDX2 (PMID 29207610)
- AKR1C1, AKR1C2 (PMID 19696165)
- AKT1, MTOR (PMID 36444808)
- ATF4, FADD (PMID 32506763)
- ATG7, HSF1 (PMID 30309986)
- BAD, CASP3 (PMID 31139082)
- BMI1, TWIST1 (PMID 22662215)
- CDKN1A, TP53 (PMID 11507245)
- CLDN4, OCLN (PMID 24349408)
- COL1A1, SESN2 (PMID 38477077)
- CYCS, TNFSF10 (PMID 15741166)
- DNAJB1, HSPA1A (PMID 16729991)
- DNMT3B, LCN2 (PMID 24570342)
- EPCAM, THY1 (PMID 29240254)
- G6PD, PC (PMID 24866292)
- GCLM, SQSTM1 (PMID 27413109)
- HDAC9, ZEB1 (PMID 29216394)
- HES1, NOTCH1 (PMID 37505544)
- HSPA9, PCNA (PMID 20375080)
- METTL14, WTAP (PMID 31004932)
- MT1A, MT2A (PMID 11693492)
- NOS3, VWF (PMID 12703962)
- PKM, SLC2A1 (PMID 38977090)
- SNAI1, SNAI2 (PMID 28336213)
- SOX2, SRRT (PMID 23219847)
- TXN, TXNRD1 (PMID 28512695)
- AATF (PMID 23562784)
- ABCB1 (PMID 16121039)
- ABCB6 (PMID 21266531)
- ABCC2 (PMID 11408547)
- ANGPT1 (PMID 19622383)
- ANXA5 (PMID 24100277)
- AS3MT (PMID 25194983)
- ATF2 (PMID 23591579)
- ATF3 (PMID 26432159)
- ATF5 (PMID 18055463)
- ATG5 (PMID 28888487)
- BAX (PMID 21642427)
- BBC3 (PMID 34798143)
- BCL2 (PMID 20390378)
- BCL3 (PMID 20420878)
- BECN1 (PMID 17683884)
- BIRC5 (PMID 14988404)
- BNIP3L (PMID 34861471)
- CAPN2 (PMID 33241020)
- CASP9 (PMID 35142421)
- CCNA1 (PMID 20654705)
- CCND1 (PMID 17005224)
- CD274 (PMID 34953898)
- CD44 (PMID 23549458)
- CD69 (PMID 16275621)
- CDH2 (PMID 27224422)
- CDK4 (PMID 21726611)
- CDKN1B (PMID 29039521)
- CRYAB (PMID 8113214)
- CTNNB1 (PMID 16054901)
- CXCL8 (PMID 10521501)
- CYBA (PMID 19414066)
- CYP19A1 (PMID 24068038)
- CYP3A4 (PMID 19084030)
- DDIT3 (PMID 20654631)
- DNMT1 (PMID 31150806)
- DNMT3A (PMID 26409248)
- EGFR (PMID 25907674)
- EGR1 (PMID 15292961)
- EHMT2 (PMID 27217333)
- ESR2 (PMID 25728338)
- F3 (PMID 33814512)
- FN1 (PMID 22648416)
- FOSL1 (PMID 20006635)
- FOXA1 (PMID 37269932)
- GADD45A (PMID 16614167)
- GCLC (PMID 25201354)
- GDF15 (PMID 25879800)
- H2AX (PMID 22706169)
- HBEGF (PMID 32695675)
- HIF1A (PMID 16678800)
- HINT1 (PMID 19294697)
- HMOX1 (PMID 12760830)
- HRAS (PMID 16039940)
- HSPA4 (PMID 11322385)
- HSPD1 (PMID 10802388)
- IKBKB (PMID 35298964)
- IL6 (PMID 11893605)
- KDM5A (PMID 29148585)
- KRT16 (PMID 18629308)
- LAMP1 (PMID 34758851)
- MAP1LC3B (PMID 19577553)
- MDM2 (PMID 11813266)
- METTL3 (PMID 39490166)
- MMP14 (PMID 24816914)
- MYC (PMID 18996220)
- NFE2L1 (PMID 20805060)
- NFE2L2 (PMID 18417180)
- NLRP3 (PMID 38689138)
- OGT (PMID 38734222)
- PARP1 (PMID 20036271)
- PAWR (PMID 16966277)
- PMP22 (PMID 29107899)
- PRAP1 (PMID 39095385)
- PRKG1 (PMID 27774770)
- PTGS2 (PMID 11835400)
- S100A4 (PMID 35750204)
- SATB2 (PMID 29603397)
- SELENOP (PMID 24535192)
- SERPINE1 (PMID 27286880)
- SHC1 (PMID 26537450)
- SLC1A5 (PMID 33781819)
- SOD2 (PMID 36958258)
- SOX9 (PMID 32682831)
- SP1 (PMID 31170415)
- TNF (PMID 24961358)
- TRIB3 (PMID 19505541)
- VCP (PMID 15362974)
- VEGFA (PMID 11641398)
- VIM (PMID 21292642)
- YTHDF2 (PMID 39675544)

Sodium arsenite results in increased activity of protein:
- ATXN2L, CCDC9, CPSF6, CPSF7, DDX20, DHX15, DHX36, DSG2, EXOSC2, TSLIG3B, FXR2, G3BP2, LSG1, NCBP1, NONO, NUDT21, PSPC1, RBM26, SCAF4, SPATS2L, TP53BP1, TRIM56, ZNF622 (PMID 30528433)
- ATF2, ATF3, FOSB, JUNB, JUND, MAFG, NFE2L2 (PMID 12220541)
- MAPK14, MAPK8, MAPK9, RELA (PMID 22706169)
- MAPKAPK2, MAPKAPK3, RPS6KA5 (PMID 12547826)
- GCLC, GSR (PMID 12441363)
- IKBKB, NFKBIA (PMID 23069812)
- MAPK1, MAPK3 (PMID 15028728)
- MMP2, MMP9 (PMID 21167264)
- AHR (PMID 19033395)
- AKT1 (PMID 36444808)
- CASP3 (PMID 16614167)
- CASP7 (PMID 17202112)
- CASP9 (PMID 23681673)
- CHUK (PMID 11835400)
- CTSD (PMID 20816728)
- CYP3A4 (PMID 19084030)
- EGFR (PMID 19414066)
- ELK1 (PMID 10564177)
- GET3 (PMID 9712828)
- GLO1 (PMID 29732668)
- HSF1 (PMID 34170685)
- JUN (PMID 23219847)
- MAP3K5 (PMID 16337887)
- MRAS (PMID 11943669)
- NFATC4 (PMID 16809336)
- NFE2L1 (PMID 20805060)
- PARP1 (PMID 36958258)
- RAC1 (PMID 19349368)
- RAF1 (PMID 9442025)
- SRC (PMID 11723127)
- TP53 (PMID 17567589)
- YBX1 (PMID 10411148)

Sodium arsenite results in increased phosphorylation of protein:
- ATF1, CREB1, ELK1, SRF (PMID 12660819)
- ERBB2, FLT3, INSR, MET (PMID 20043101)
- MAP2K1, MAP2K2, MAPK1, MAPK3 (PMID 11943669)
- AKT1, MAPK8, MAPK9 (PMID 12482858)
- ATG16L1, PRKAA1, ULK1 (PMID 38101599)
- AURKA, AURKB (PMID 27106762)
- CHEK1, PTEN (PMID 29039521)
- GSK3A, GSK3B (PMID 17849503)
- H2AX, RELA (PMID 20375080)
- JAK2, RAF1 (PMID 32890875)
- MAPKAPK2, UBXN1 (PMID 15362974)
- ATF2 (PMID 9728050)
- CDC27 (PMID 18501396)
- CDKN1A (PMID 28586017)
- CHEK2 (PMID 24106086)
- CHUK (PMID 24570342)
- EGFR (PMID 10564177)
- EIF2A (PMID 16951406)
- EIF2AK3 (PMID 28973481)
- EIF2S1 (PMID 15788408)
- EIF4E (PMID 25923732)
- EIF4EBP1 (PMID 33781819)
- ELAVL1 (PMID 24865968)
- HSPB1 (PMID 7541446)
- JUN (PMID 15028728)
- MAPK14 (PMID 21642427)
- MTOR (PMID 38574842)
- NCF2 (PMID 19414066)
- NFKBIA (PMID 35298964)
- PDK1 (PMID 39490166)
- POLR2A (PMID 8126066)
- PRKAG2 (PMID 38734222)
- RB1 (PMID 21726611)
- RBM4 (PMID 17284590)
- RPS6KB1 (PMID 26432159)
- SRC (PMID 32197950)
